Role of p21-activated kinases in Kras-driven oncogenic signalling pathways
p21-activated kinase signalling in pancreatic cancer: New insights into tumour biology and immune modulation. Kai Wang, et al. World J Gastroenterol. 2018 Sep 7;24(33):3709-3723. PMC6127653, Figure 2

Role of p21-activated kinases in Kras-driven oncogenic signalling pathways. Rac1 is the 4th best validated effector in Kras signalling and is a well-defined upstream protein of PAKs. Rac1 plays an important role in the ADM/PanIN/PDAC transition. In addition, Rac1/Cdc42 mediates this pathological process via the PI3K-PDK1 signalling pathway. PDK1 can also interact with PAK1, leading to its phosphorylation. The Kras oncogene activates PAKs through direct and indirect pathways. Activated PAKs can increase cancer cell proliferation, migration and survival through activation of AKT, Crk and RAF-MEK-ERK pathways. PAK: p21-activated kinases; ADM: Acinar-ductal metaplasia; PDAC: Pancreatic ductal adenocarcinoma; PDK1: Phosphoinositide-dependent kinase-1.

Candidate Homo sapiens genes, from OCR of the figure and alias matching: KRAS, CDC42, RAC1, PDK1, CRK, ADM
